XMP biosynthesis via salvage pathway in Mannheimia succiniciproducens (strain KCTC 0769BP / MBEL55E)

Class: Purine metabolism

Sub-pathway: XMP from xanthine
Step 1 of 1: Xanthine-guanine phosphoribosyltransferase, gene gpt (MS2117), UniProt Q65QN6, EC 2.4.2.-, 2.4.2.22
  guanine + 5-phospho-alpha-D-ribose 1-diphosphate => GMP + diphosphate [RHEA:25424]
  xanthine + 5-phospho-alpha-D-ribose 1-diphosphate => XMP + diphosphate [RHEA:10800]
  hypoxanthine + 5-phospho-alpha-D-ribose 1-diphosphate => IMP + diphosphate [RHEA:17973]
  Cofactors: Mg(2+)
  Location: Cell inner membrane; Peripheral membrane protein
  Function: Purine salvage pathway enzyme that catalyzes the transfer of the ribosyl-5-phosphate group from 5-phospho-alpha-D-ribose 1-diphosphate (PRPP) to the N9 position of the 6-oxopurines guanine and xanthine to form the corresponding ribonucleotides GMP (guanosine 5'-monophosphate) and XMP (xanthosine 5'-monophosphate), with the release of PPi. To a lesser extent, also acts on hypoxanthine.
  Evidence for the pathway: by sequence model
